Compound: Emodin 8-glucoside
KEGG compound C10345
Also called: 1-beta-D-Glucopyranosyloxy-3-methyl-6-hydroxy-8-hydroxy-9,10-anthraquinone

Properties
- Formula: C21H20O10
- Exact mass: 432.1056
- Mol weight: 432.38

Classification
- Lipids > PK  Polyketides > PK13 Aromatic polyketides > PK1304 Anthracenes and phenanthrenes
- Phytochemical compounds > Polyketides > Anthraquinones > Anthraquinone type
- Glycosides > O-glycosides > Anthraquinone glycosides

Cross-references
- CAS: 38840-23-2
- PubChem: 12531
- LIPIDMAPS: LMPK13040009
- KNApSAcK: C00002823 C00032938 C00036443
- NIKKAJI: J254.206D
